Organism: Yersinia pestis bv. Antiqua (strain Antiqua)

Sub-pathway: L-seryl-tRNA(Sec) from L-serine and tRNA(Sec)
Step 1 of 1: Serine--tRNA ligase, gene serS (YPA_0669), UniProt Q1CA85, EC 6.1.1.11
  tRNA(Ser) + L-serine + ATP = L-seryl-tRNA(Ser) + AMP + diphosphate + H(+) [RHEA:12292]
  tRNA(Sec) + L-serine + ATP = L-seryl-tRNA(Sec) + AMP + diphosphate + H(+) [RHEA:42580]
  Location: Cytoplasm
  Evidence for the pathway: by sequence model

Sub-pathway: selenocysteinyl-tRNA(Sec) from L-seryl-tRNA(Sec) (bacterial route)
Step 1 of 1: L-seryl-tRNA(Sec) selenium transferase, gene selA (YPA_3031), UniProt Q1C3H9, EC 2.9.1.1
  L-seryl-tRNA(Sec) + selenophosphate + H(+) = L-selenocysteinyl-tRNA(Sec) + phosphate [RHEA:22728]
  Cofactors: pyridoxal 5'-phosphate
  Location: Cytoplasm
  Function: Converts seryl-tRNA(Sec) to selenocysteinyl-tRNA(Sec) required for selenoprotein biosynthesis.
  Evidence for the pathway: by sequence model

Pathway: selenocysteinyl-tRNA(Sec) biosynthesis (aminoacyl-trna biosynthesis) in Yersinia pestis bv. Antiqua (strain Antiqua).
